# References for The Pseudomonas aeruginosa Hol Holin (Hol Holin) Family (TC 1.E.20)

Nakayama, K., K. Takashima, H. Ishihara, T. Shinomiya, M. Kageyama, S. Kanaya, M. Ohnishi, T. Murata, H. Mori, and T. Hayashi. (2000). The R-type pyocin of Pseudomonas aeruginosa is related to P2 phage, and the F-type is related to lambda phage. Mol. Microbiol. 38: 213-231.
Wang, D., J.M. Yu, R.J. Dorosky, L.S. Pierson, 3rd, and E.A. Pierson. (2016). The Phenazine 2-Hydroxy-Phenazine-1-Carboxylic Acid Promotes Extracellular DNA Release and Has Broad Transcriptomic Consequences in Pseudomonas chlororaphis 30-84. PLoS One 11: e0148003.